gibberellin A3, gibberellin A1, gibberellin A7, gibberellin A4 and 1 more biosynthetic gene cluster from Fusarium fujikuroi (MIBiG BGC0001270)

Organism: Fusarium fujikuroi (NCBI taxon 5127)
Biosynthetic class: PKS; terpene
Locus: Y15279.1
Annotation: completeness unknown, quality questionable, entry retired (Reference sequence contains only a single gene).

Compounds
gibberellin A3
gibberellin A1
gibberellin A7: C19H22O5, 330.1467 Da; SMILES C[C@@]12[C@H](C=C[C@@]3([C@@H]1[C@@H]([C@]45[C@H]3CC[C@H](C4)C(=C)C5)C(=O)O)OC2=O)O
gibberellin A4: C19H24O5, 332.1624 Da; SMILES C[C@@]12[C@H](CC[C@@]3([C@@H]1[C@@H]([C@]45[C@H]3CC[C@H](C4)C(=C)C5)C(=O)O)OC2=O)O
gibberellin A9

References: PMID 9917370, PMID 11472927, PMID 12750377, PMID 9745028